A KEGG ortholog group

Reactions catalysed
* L-Fuculose 1-phosphate <=> Glycerone phosphate + (S)-Lactaldehyde (R02262)
* D-Ribulose 1-phosphate <=> Glycerone phosphate + Glycolaldehyde (R12696)

Pathways
* Pentose and glucuronate interconversions (map00040)
* Fructose and mannose metabolism (map00051)
* Metabolic pathways (map01100)
* Microbial metabolism in diverse environments (map01120)

Functional classification
* Enzymes > 4. Lyases > 4.1  Carbon-carbon lyases > 4.1.2  Aldehyde-lyases > 4.1.2.17  this ortholog

Name of this ortholog: L-fuculose-phosphate aldolase
KEGG ortholog K01628
Symbol: fucA
EC: 4.1.2.17

Genes in model organisms
* Escherichia coli K-12 MG1655: fucA
* Mycobacterium tuberculosis H37Rv: fucA
* Pseudomonas aeruginosa PAO1: PA0224

Cross-references
* COG: COG0235
* GO: 0008738

References
* Chen YM et al. Constitutive activation of the fucAO operon and silencing of the divergently transcribed fucPIK operon by an IS5 element in Escherichia coli mutants selected  for growth on L-1,2-propanediol. J Bacteriol 171:6097-105 (1989) PMID:2553671
